Causal activity model. Organism: Homo sapiens.

1. activity of NEURL4 [mutant phenotype: PMID 35157000]
   is causally upstream of or within step 2 (mitochondrial DNA repair) [mutant phenotype: PMID 35157000]

2. mitochondrial DNA repair
   primary input: LIG3 [PMID 35157000]

3. DNA binding, enabled by NEURL4 [direct assay: PMID 35157000]
   occurs in: mitochondrion [PMID 35157000]

4. NAD+-protein-arginine ADP-ribosyltransferase activity, enabled by NEURL4 [direct assay: PMID 35157000]
Other statements:
- NEURL4 (located in mitochondrial matrix) [direct assay: PMID 35157000]

Gene products: LIG3, NEURL4

Model: human NEURL4 PMID:35157000